PI3K/Akt/mTOR pathway activated by IL-2 and CD28 signaling and growth factors
Immunomodulatory Effects of Flavonoids: Possible Induction of T CD4+ Regulatory Cells Through Suppression of mTOR Pathway Signaling Activity. Aysooda Hosseinzade, et al. Front Immunol. 2019;10:51. PMC6366148, F3

Different signaling pathways are activated by different stimuli. PI3K/Akt/mTOR and AMPK pathways act in contrasting fashion in metabolism and immunity. Several factors like IL-2 and CD28 signaling and growth factors activate the PI3K/Akt/mTOR pathway, resulting in survival, and proliferation of different cells. Naïve T cells use lipid β-oxidation to supply their low demands, but after activation, these cells generate a large amount of energy using glycolysis, through changing their metabolic machinery.

Automatic matches of the figure's words to Homo sapiens gene names (unchecked): CD28, IL7R, MTOR
